Relations of Homo sapiens CYB5RL in Comparative Toxicogenomics Database, through Pathway Commons

CYB5RL is affected by Resveratrol [PMID 23557933]; S-(1,2-dichlorovinyl)-L-cysteine [PMID 35811015]; all-trans-retinoic acid [PMID 33167477]; aristolochic acid A [PMID 33212167]; bis(2-ethylhexyl) phthalate [PMID 31163220]; bisphenol A [PMID 31715268]; butanal [PMID 26079696]; cadmium dichloride [PMID 21457566]; cisplatin [PMID 27392435]; lipopolysaccharide [PMID 35811015]; methyl methanesulfonate [PMID 23649840]; ozone [PMID 35430440]; paracetamol [PMID 29067470]; rifampicin [PMID 24552687]; sunitinib [PMID 31533062]; urethane [PMID 28818685]; valproic acid [PMID 23179753, 25979313]; vorinostat [PMID 27188386].